azaline
Homo sapiens, Comparative Toxicogenomics Database, MeSH C070464

Effects on cell and tissue processes:
- azaline results in increased apoptotic DNA fragmentation, in Seminiferous Tubules (PMID 8316250)
